Pathway figure: Canonical pathway analysis
Paper: Large-scale association analysis identifies new risk loci for coronary artery disease. . Nat Genet. ;45(1):25-33. PMC3679547, Figure 1
Candidate Homo sapiens genes, from OCR of the figure and alias matching: CXCL12, IL38, APOA1, CXCR4, ABCG5, SCARB1, MSR1, LDLR, TNFSF14, ABCG8, PLG, HMGCR, MRAS, MMP13, PTPN11, IL6, STAT3, LPA, APOE

Caption: Canonical pathway analysis. (a) The four most significant canonical pathways represented in networks 3, 5 and 9, and overlapping networks ON1 (includes networks 1, 2, 6 and 8) and ON2 (includes networks 4 and 7); all molecules are listed by network in . (b) Schematic showing parts of the atherosclerosis signaling, LXR/RXR activation and acute phase response signaling canonical pathways (Ingenuity) that are involved in both lipid metabolism and inflammation. Genes in confirmed CAD susceptibility loci (including both previously and newly reported) and in loci showing suggestive association with an FDR of <10% are depicted as black and gray ovals, respectively. Other key genes are depicted as white ovals; notably, some of them, such as IL1F10-IL1B, STAT3 and HMGCR, have SNPs ranking in the top 1,000 in the FDR analysis. The process leading to myocardial infarction involves multiple cell types that are depicted in this schematic as a composite cell (large oval) and its nucleus (inner oval) in the extracellular space; the smooth muscle cell is shown separately (SMC; red oval), whereas the blue oval depicts cell types involved in the inflammatory response.
